Cinnarizine
Rattus norvegicus, Comparative Toxicogenomics Database, MeSH D002936

Cinnarizine binds to protein:
- Drd2 (PMID 7503767)

Interactions in context:
- Cinnarizine inhibits the reaction [nemonapride binds to DRD2 protein] (PMID 7503767)

Effects on cell and tissue processes:
- Cinnarizine results in decreased membrane lipid catabolic process, in Liver (PMID 1998525)
